BFR2 (SGD:S000002707)
GO-CAM causal activity model. Organism: Saccharomyces cerevisiae S288C.

Annotated activities:
- BFR2 has no recorded molecular function [no data found: GO_REF:0000015]
- BFR2 acts in maturation of SSU-rRNA from tricistronic rRNA transcript (SSU-rRNA, 5.8S rRNA, LSU-rRNA) [mutant phenotype: PMID 24357410]
- BFR2 acts in rRNA processing [mutant phenotype: PMID 15590835]
Other statements:
- BFR2 (located in nucleolus) [direct assay: PMID 15590835]
- BFR2 (part of 90S preribosome) [high throughput direct assay: PMID 12150911]
- BFR2 (part of small-subunit processome) [mutant phenotype: PMID 24357410]